1-aminoanthraquinone
Homo sapiens, Comparative Toxicogenomics Database, MeSH C049061

Interactions in context:
- 1-aminoanthraquinone binds to and results in increased activity of ESR1 protein (PMID 20707409)
